hypothetical protein (PA3288)

Organism: Pseudomonas aeruginosa PAO1
Location: Cytoplasmic
General function: metabolic process
Specific function: catalytic activity

Gene Ontology:
Function: catalytic activity
Process: metabolic process